# Reflex, Triceps, Abnormal
Organism: Homo sapiens
Source: DisGeNet, disease

Members (5):
ABAT, ATXN7, CHRNB2, PMP22, TTPA